TNFRSF10D
Organism: Homo sapiens
Protein name: Tumor necrosis factor receptor superfamily member 10D

Ligands in cell-cell communication lists:
- TNFSF10 (Tumor necrosis factor ligand superfamily member 10): listed by CellPhoneDB (via LIANA), CellPhoneDB v5, CellTalkDB, Cellinker (via LIANA), ConnectomeDB2025, HPMR (via LIANA), ICELLNET (via LIANA), ICELLNET v2, LIANA consensus, LRdb, NicheNet v1, NicheNet v2, OmniPath ligrecextra, Pavlicev 2017, Qiao 2014, Ramilowski 2015, connectomeDB2020, iTALK; Signaling by Tumor necrosis factor; ligand-receptor; Cytokine: TNF; plasma membrane; secreted ligand; literature supported; stimulation; PMID 11239407, 9242610, 9430226, 20103630, 9382840
- MIF (Macrophage migration inhibitory factor): listed by CellPhoneDB (via LIANA), LIANA consensus, Qiao 2014
- TP53 (Cellular tumor antigen p53): listed by LRdb; PMID 16230375